Pathway figure: Basic approaches, challenges and opportunities for the discovery of small molecule anti-tumor drugs
Paper: Basic approaches, challenges and opportunities for the discovery of small molecule anti-tumor drugs. Yu-Shui Ma, et al. Am J Cancer Res. 2021;11(6):2386-2400. PMC8263657, F4
Possible Homo sapiens genes, matched automatically to the figure's text: BOK, BAX, BAD, MCL1, TNF, TNFRSF1A, TNFRSF10B, TNFRSF10A, FADD, FAS, XIAP

Caption: Status of proteins that participate in the apoptotic pathway in cancer. An overexpression of anti-apoptotic proteins has been reported, as well as a downregulation of pro-apoptotic proteins that participate in the mitochondrial apoptotic pathway and in the TNF receptor pathway. It has been suggested that the dysregulation of these proteins induces resistance to apoptosis in different therapeutic approaches.
